2-nitrophenol degradation

Source: MetaCyc pathway diagram

Identifier: PWY-5636

Processes:
1. O2 + 2 H+ + 2-nitrophenol + 2 NADPH => 2 NADP+ + nitrite + H2O + catechol
   catalysed by: 2-nitrophenol 2-monooxygenase (needs or is activated by Mg2+, Mn2+) (inhibited by 2,4-dinitrophenol)
